Cell cycle progress
Signalling relations curated in SPIKE. Organism: Homo sapiens.

- Interacts with: CDKN2A [PMID 17654117]; CDK4 [PMID 18414028]; CDKN1A [PMID 18441595]; CycE-Cdk2 [PMID 18441595]